SS18L1: pathway-derived functional interactions
Reactome functional interaction network. Organism: Homo sapiens.

- SS18L1 acts on [catalysis] H3-3A, H3C1, H3C15, H4C1.
- SS18L1 is acted on by [expression control] ESRRA, TAF1.
- SS18L1 is functionally linked, without direction, to [same complex, shared input] ACTB, ACTL6A, ACTL6B, ARID1A, ARID1B, BCL11A, BCL11B, BCL7A, BCL7B, BCL7C, BICRA, BICRAL, BRD9, C19ORF84, CHD3, CHD4, DNMT3A, DNMT3L, DPF1, DPF2, DPF3, HDAC1, HDAC2, MBD3, MITF, MTA1, MTA2, MTA3, PIWIL4, RBBP4, RBBP7, SMARCA2, SMARCA4, SMARCB1, SMARCC1, SMARCC2, SMARCD1, SMARCD2, SMARCD3, SMARCE1, SPOCD1.
- SS18L1 is functionally linked, without direction, to [same reaction] IRF4, USF1.
- SS18L1 is functionally linked, without direction, to [shared input] PHF10, SS18.